Ectonucleotide pyrophosphatase/phosphodiesterase family member 1 (ENPP1, UniProt P22413)

Organism: Homo sapiens
Cofactors: 2 Magnesium
EC: 3.1.4.1; 3.6.1.9
Copies in the complex: 2

Reactions catalysed:
FAD + Water => Adenosine monophosphate + Flavin Mononucleotide
Dephospho-CoA + Water <=> Pantetheine 4'-phosphate + Adenosine monophosphate
NAD + Water <=> Nicotinamide ribotide + Adenosine monophosphate
NAD => Nicotinamide ribotide

Function:
Involved primarily in ATP hydrolysis at the plasma membrane. Plays a role in regulating pyrophosphate levels, and functions in bone mineralization and soft tissue calcification. In vitro, has a broad specificity, hydrolyzing other nucleoside 5' triphosphates such as GTP, CTP, TTP and UTP to their corresponding monophosphates with release of pyrophosphate and diadenosine polyphosphates, and also 3',5'-cAMP to AMP. May also be involved in the regulation of the availability of nucleotide sugars in the endoplasmic reticulum and Golgi, and the regulation of purinergic signaling. Appears to modulate insulin sensitivity.